# BBsome complex
Type: complex
Organism: Homo sapiens
Identifier: SIGNOR-C288
Members: BBIP1, BBS9, BBS7, BBS5, BBS1, TTC8, BBS4, BBS2

Targets:
- BBsome complex (complex) up-regulates the activity of RAB8A by binding. PMID 17574030